A lipid-related gene of Mus musculus (LIPID MAPS Proteome Database).

Catalytic Activity: 1-(beta-D-ribofuranosyl)-1,4- dihydronicotinamide + a quinone = 1-(beta-D- ribofuranosyl)nicotinamide + a hydroquinone.
Cofactor: Name=FAD; Xref=ChEBI:CHEBI:57692; Evidence={ECO:0000250};
Cofactor: Name=Zn(2+); Xref=ChEBI:CHEBI:29105; Evidence={ECO:0000250}; Note=Binds 1 zinc ion per subunit. {ECO:0000250};
Function: The enzyme apparently serves as a quinone reductase in connection with conjugation reactions of hydroquinones involved in detoxification pathways as well as in biosynthetic processes such as the vitamin K-dependent gamma-carboxylation of glutamate residues in prothrombin synthesis.
Similarity: Belongs to the NAD(P)H dehydrogenase (quinone) family. {ECO:0000305}.
Subcellular Location: Cytoplasm {ECO:0000250}.
Subunit: Homodimer. {ECO:0000250}.
GO function: dihydronicotinamide riboside quinone reductase activity (IEA); metal ion binding (IEA)
GO process: memory (IEA)
GO component: cytoplasm (IEA); extracellular vesicular exosome (IEA); nucleus (IEA)
Domains: Flavodoxin-like fold; Flavoprotein-like

This is Nqo2, NAD(P)H dehydrogenase, quinone 2 (Mus musculus).